JWS Online model chance1

The SBML for this model was obtained from the BioModels database (BioModels ID: BIOMD0000000281) Biomodels notes: Reproduction of figure 3/Graph1 from the original publication. The time course simulation was performed using Copasi 4.6. JWS Online curation: This model was curated by reproducing the figures as described in the BioModels Notes. No additional changes were made.
| Simulation | |
|---|---|
| chance1960_Fig3 |

| Name | Definition | |
|---|---|---|
| — | 0.1 second^(-1.0) | |
| — | 0.1 mole^(-1.0) litre second^(-1.0) | |
| — | 0.1 mole^(-2.0) litre^(2.0) second^(-1.0) | |
| — | 1.0 dimensionless |
| Id | Name | Spatial dimensions | Size | |
|---|---|---|---|---|
| cell | cell | 3.0 | 1.0 |
| Id | Name | Initial quantity | Compartment | Fixed | |
|---|---|---|---|---|---|
| ADP | (ADP) adenosine diphosphate | 0.0001 | cell (cell) | ✘ | |
| AGP | (AGP) alpha-glycerophosphate | 0.0 | cell (cell) | ✘ | |
| DBP | (DBP) dibromophenol | 0.0 | cell (cell) | ✘ | |
| DGA | (DGA) 1,3 diphosphoglycerate | 0.0 | cell (cell) | ✘ | |
| DHA | (DHA) dihydroxacetone phosphate | 0.0 | cell (cell) | ✘ | |
| DIH | (DIH) intramitochondrial reduced diphospyridine nucleotide | 0.00003 | cell (cell) | ✘ | |
| DIN | (DIN) intramitochondrial diphospyridine nucleotide | 0.00003 | cell (cell) | ✘ | |
| DPH | (DPH) extramitochondrial reduced diphospyridine nucleotide | 0.0001 | cell (cell) | ✘ | |
| DPN | (DPN) extramitochondrial diphospyridine nucleotide | 0.0001 | cell (cell) | ✘ | |
| ENG | (ENG) hexokinase-glucose intermediate | 0.0 | cell (cell) | ✘ | |
| ENZ | (ENZ) hexokinase | 0.00001 | cell (cell) | ✘ | |
| ETG | (ETG) phosphofructokinase intermediate | 0.0 | cell (cell) | ✘ | |
| ETZ | (ETZ) phosphofructokinase | 0.00001 | cell (cell) | ✘ | |
| GAP | (GAP) glyceraldehyde 3-phosphate | 0.0 | cell (cell) | ✘ | |
| GLP | (GLP) glucose 6-phosphate | 0.0 | cell (cell) | ✘ | |
| GLU | (GLU) glucose | 0.0 | cell (cell) | ✘ | |
| GPP | (GPP) hexose diphosphate | 0.0 | cell (cell) | ✘ | |
| LAC | (LAC) lactate | 0.001 | cell (cell) | ✘ | |
| MOB | (MOB) acyl enzyme intermediate of glyceraldehyde 3-phoshphate dehydrogenase | 0.0 | cell (cell) | ✘ | |
| MOD | (MOD) glyceraldehyde 3-phoshphate dehydrogenase-DPN complex | 0.00005 | cell (cell) | ✘ | |
| MOX | (MOX) glyceraldehyde 3-phoshphate dehydrogenase | 0.0 | cell (cell) | ✘ | |
| OXY | (OXY) oxygen | 0.0005 | cell (cell) | ✘ | |
| PGA | (PGA) 3 phosphoglycerate | 0.0 | cell (cell) | ✘ | |
| PID | (PID) inorganic phosphate | 0.004 | cell (cell) | ✘ | |
| PPP | (PPP) enzyme intermediate concerned in ATP utilization | 0.000001 | cell (cell) | ✘ | |
| PUE | (PUE) enzyme concerned in ATP utilization | 0.000002 | cell (cell) | ✘ | |
| PYR | (PYR) pyruvate | 0.001 | cell (cell) | ✘ | |
| TP1 | (TP1) adenosine triphosphate in store 1 (cytoplasm) | 0.0005 | cell (cell) | ✘ | |
| TP2 | (TP2) adenosine triphosphate in store 2 (mitochondria) | 0.0005 | cell (cell) | ✘ | |
| XI | (XI) low energy intermediate in oxidative phosphorylation | 0.00002 | cell (cell) | ✘ | |
| XSI | (XSI) high energy intermediate in oxidative phosphorylation | 0.00002 | cell (cell) | ✘ | |
| XSP | (XSP) phosphorylated intermediate in oxidative phosphorylation | 0.00002 | cell (cell) | ✘ |

| Definition |
|---|
| Id | Name | Objective coefficient | Reaction Equation and Kinetic Law | Flux bounds | |
|---|---|---|---|---|---|
| r_1 | reaction 1 | GLU + ENZ > ENG cell * 1.000000e-06 * k * GLU * ENZ | |||
| r_10 | reaction 10 | MOX + DPN > MOD cell * 1.000000e-06 * k * MOX * DPN | |||
| r_11 | reaction 11 | DGA + ADP > TP1 + PGA cell * 1.000000e-06 * k * DGA * ADP | |||
| r_12 | reaction 12 | PGA + ADP > TP1 + PYR cell * 1.000000e-06 * k * PGA * ADP | |||
| r_13 | reaction 13 | PYR + DPH > LAC + DPN cell * 1.000000e-06 * k * PYR * DPH | |||
| r_14 | reaction 14 | LAC + DPN > PYR + DPH cell * 1.000000e-06 * k * LAC * DPN | |||
| r_15 | reaction 15 | PYR + {4.0}DIN > {4.0}DIH cell * 1.000000e-06 * k * PYR * DIN | |||
| r_16 | reaction 16 | DIH + {3.0}XI + OXY > {3.0}XSI + DIN cell * 1.000000e-06 * k * DIH * XI * OXY | |||
| r_17 | reaction 17 | XSI + PID > XSP cell * 1.000000e-06 * k * XSI * PID | |||
| r_18 | reaction 18 | XSP + ADP > TP2 + XI cell * 1.000000e-06 * k * XSP * ADP | |||
| r_19 | reaction 19 | XSI > XI cell * 1.000000e-06 * k * XSI * DBP | |||
| r_2 | reaction 2 | ENG + TP1 > ADP + GLP + ENZ cell * 1.000000e-06 * k * ENG * TP1 | |||
| r_20 | reaction 20 | TP2 > TP1 cell * 1.000000e-06 * k * TP2 * DBP | |||
| r_21 | reaction 21 | TP1 + PUE > PPP cell * 1.000000e-06 * k * TP1 * PUE | |||
| r_22 | reaction 22 | PPP > ADP + PUE + PID cell * 1.000000e-06 * k * PPP | |||
| r_3 | reaction 3 | GLP + ETZ > ETG cell * 1.000000e-06 * k * GLP * ETZ | |||
| r_4 | reaction 4 | ETG + TP1 > GPP + ETZ + ADP cell * 1.000000e-06 * k * ETG * TP1 | |||
| r_5 | reaction 5 | GPP > GAP + DHA cell * 1.000000e-06 * k * GPP | |||
| r_6 | reaction 6 | DHA + DPH > AGP + DPN cell * 1.000000e-06 * k * DHA * DPH | |||
| r_7 | reaction 7 | AGP + DPN > DHA + DPH cell * 1.000000e-06 * k * AGP * DPN | |||
| r_8 | reaction 8 | GAP + MOD > MOB + DPH cell * 1.000000e-06 * k * GAP * MOD | |||
| r_9 | reaction 9 | MOB + PID > DGA + MOX cell * 1.000000e-06 * k * MOB * PID |
| Id | Value | |
|---|---|---|
| ADP_0 | <assignment rule> dimensionless | |
| AGP_0 | <assignment rule> dimensionless | |
| DBP_0 | <assignment rule> dimensionless | |
| DGA_0 | <assignment rule> dimensionless | |
| DHA_0 | <assignment rule> dimensionless | |
| DIH_0 | <assignment rule> dimensionless | |
| DIN_0 | <assignment rule> dimensionless | |
| DPH_0 | <assignment rule> dimensionless | |
| DPN_0 | <assignment rule> dimensionless | |
| ENG_0 | <assignment rule> dimensionless | |
| ENZ_0 | <assignment rule> dimensionless | |
| ETG_0 | <assignment rule> dimensionless | |
| ETZ_0 | <assignment rule> dimensionless | |
| GAP_0 | <assignment rule> dimensionless | |
| GLP_0 | <assignment rule> dimensionless | |
| GLU_0 | <assignment rule> dimensionless | |
| GPP_0 | <assignment rule> dimensionless | |
| LAC_0 | <assignment rule> dimensionless | |
| MOB_0 | <assignment rule> dimensionless | |
| MOD_0 | <assignment rule> dimensionless | |
| MOX_0 | <assignment rule> dimensionless | |
| OXY_0 | <assignment rule> dimensionless | |
| PGA_0 | <assignment rule> dimensionless | |
| PID_0 | <assignment rule> dimensionless | |
| PPP_0 | <assignment rule> dimensionless | |
| PUE_0 | <assignment rule> dimensionless | |
| PYR_0 | <assignment rule> dimensionless | |
| TP1_0 | <assignment rule> dimensionless | |
| TP2_0 | <assignment rule> dimensionless | |
| XI_0 | <assignment rule> dimensionless | |
| XSI_0 | <assignment rule> dimensionless | |
| XSP_0 | <assignment rule> dimensionless |
| Id | Value | Reaction | |
|---|---|---|---|
| k | 3000000000.0 | r_1 (reaction 1) | |
| k | 10000000000.0 | r_2 (reaction 2) | |
| k | 40000000000.0 | r_3 (reaction 3) | |
| k | 40000000000.0 | r_4 (reaction 4) | |
| k | 100000.0 | r_5 (reaction 5) | |
| k | 2000000000.0 | r_6 (reaction 6) | |
| k | 80000000.0 | r_7 (reaction 7) | |
| k | 600000000000.0 | r_8 (reaction 8) | |
| k | 400000000.0 | r_9 (reaction 9) | |
| k | 6000000000.0 | r_10 (reaction 10) | |
| k | 10000000000.0 | r_11 (reaction 11) | |
| k | 5000000000.0 | r_12 (reaction 12) | |
| k | 500000000.0 | r_13 (reaction 13) | |
| k | 10000000.0 | r_14 (reaction 14) | |
| k | 20000000.0 | r_15 (reaction 15) | |
| k | 7500000000000.0 | r_16 (reaction 16) | |
| k | 400000000.0 | r_17 (reaction 17) | |
| k | 15000000000.0 | r_18 (reaction 18) | |
| k | 120000000.0 | r_19 (reaction 19) | |
| k | 4000000.0 | r_20 (reaction 20) | |
| k | 3000000000.0 | r_21 (reaction 21) | |
| k | 2000000.0 | r_22 (reaction 22) |
| Definition | |
|---|---|
| GPP_0 = GPP / 0.001 | |
| ETG_0 = ETG / 1.000000e-05 | |
| ETZ_0 = ETZ / 1.000000e-05 | |
| GLP_0 = GLP / 0.001 | |
| ADP_0 = ADP / 0.001 | |
| TP1_0 = TP1 / 0.0015 | |
| ENG_0 = ENG / 1.020000e-05 | |
| ENZ_0 = ENZ / 1.020000e-05 | |
| GLU_0 = GLU / 0.003 | |
| MOX_0 = MOX / 5.000000e-05 | |
| MOB_0 = MOB / 0.0001 | |
| MOD_0 = MOD / 5.000000e-05 | |
| AGP_0 = AGP / 0.0013 | |
| PPP_0 = PPP / 3.06 | |
| PUE_0 = PUE / 3.060000e-06 | |
| DBP_0 = DBP / 0.025 | |
| TP2_0 = TP2 / 0.0015 | |
| XSP_0 = XSP / 6.000000e-05 | |
| OXY_0 = OXY / 0.0005 | |
| XSI_0 = XSI / 6.000000e-05 | |
| XI_0 = XI / 6.000000e-05 | |
| DIH_0 = DIH / 7.000000e-05 | |
| DIN_0 = DIN / 7.000000e-05 | |
| LAC_0 = LAC / 0.0012 | |
| PYR_0 = PYR / 0.002 | |
| PGA_0 = PGA / 0.0002 | |
| DGA_0 = DGA / 0.0002 | |
| PID_0 = PID / 0.005 | |
| DPH_0 = DPH / 0.0002 | |
| DPN_0 = DPN / 0.00025 | |
| DHA_0 = DHA / 0.0013 | |
| GAP_0 = GAP / 0.0002 |
| Definition |
|---|
| Definition |
|---|
| Definition |
|---|
| Trigger | Assignments | |
|---|---|---|
| geq(time, 64) | GLU = 0.003 | |
| geq(time, 119) | DBP = 0.025 |